Reaction: 2,4-dinitrophenyl-S-glutathione (MNXM1101886) [side 1] + H(+) (MNXM1) [side 2] + ADP (MNXM40333) [side 2] + phosphate (MNXM9) [side 2] = 2,4-dinitrophenyl-S-glutathione (MNXM1101886) [side 2] + ATP (MNXM3) [side 2] + H2O (WATER) [side 2]
Mass and charge balanced. Transport between compartments.

The same reaction in each source database:
- BiGG: ADP C10H12N5O10P2 [cytosol] + 2 H+ [cytosol] + Phosphate [cytosol] + S-glutathionyl-2-4-dinitrobenzene [extracellular] = ATP C10H12N5O13P3 [cytosol] + H2O H2O [cytosol] + S-glutathionyl-2-4-dinitrobenzene [cytosol]
- BiGG: ADP C10H12N5O10P2 [cytosol] + H+ [cytosol] + Phosphate [cytosol] + S-glutathionyl-2-4-dinitrobenzene [extracellular] = ATP C10H12N5O13P3 [cytosol] + H2O H2O [cytosol] + S-glutathionyl-2-4-dinitrobenzene [cytosol]
- MetaCyc: 2,4-dinitrophenyl-S-glutathione [inside] + ATP [inside] + H2O [inside] => 2,4-dinitrophenyl-S-glutathione [outside] + ADP [inside] + phosphate [inside] + H+ [inside]
- ModelSEED: H2O [inside] + ATP [inside] + S-(2,4-Dinitrophenyl)glutathione [inside] = ADP [inside] + Phosphate [inside] + H+ [inside] + S-(2,4-Dinitrophenyl)glutathione [outside]
- VMH: Water [cytosol] + ATP [cytosol] + 1-(S-Glutathionyl)-2,4-Dinitrobenzene [cytosol] => h [cytosol] + ADP [cytosol] + hydrogenphosphate [cytosol] + 1-(S-Glutathionyl)-2,4-Dinitrobenzene [extracellular]

Names: ATP-binding Cassette (ABC); ATP-Binding Cassette (ABC); export of 2,4-dinitrophenyl-S-glutathione
EC numbers: 3.A.1.208.15
Source identifiers: BiGG r1532, BiGG r1532_1, MetaCyc TRANS-RXN-371, ModelSEED rxn45389, VMH r1532
MetaNetX MNXR189076
